# MFS transporter, POT/PTR family, low-affinity nitrate transporter
KEGG ortholog K26551
Symbol: NPF1, NRT1

Functional classification
  KEGG Orthology (KO) > Brite Hierarchies > Protein families: signaling and cellular processes > Transporters
  Transporters > Major facilitator superfamily (MFS) > Nitrate/nitrite transporters > Proton-dependent oligopeptide transporter (POT/PTR) family

Genes in model organisms
  Arabidopsis thaliana (thale cress): AT1G52190, AT3G16180, AT5G11570
  Oryza sativa japonica (Japanese rice): 4327021, 4327022

Cross-references
  GO: 0080054
  TC: 2.A.17.3.13

References
  Hsu PK and Tsay YF. Two phloem nitrate transporters, NRT1.11 and NRT1.12, are important for redistributing xylem-borne nitrate to enhance plant growth. Plant Physiol 163:844-56 (2013) doi:10.1104/pp.113.226563
